MNXR205657: reaction in the MetaNetX namespace

Reaction: UDP + (Gal)1 (GalNAc)1 (GlcNAc)1 (Ser/Thr)1 = UDP-alpha-D-galactose + (GalNAc)1 (GlcNAc)1 (Ser/Thr)1
Not balanced or not checked.
Compounds:
- UDP (MNXM1102128; chebi:58223), C9H11N2O12P2, charge -3, SMILES O=C1C=CN([C@@H]2O[C@H](COP(=O)([O-])OP(=O)([O-])[O-])[C@@H](O)[C@H]2O)C(=O)N1
- (Gal)1 (GalNAc)1 (GlcNAc)1 (Ser/Thr)1 (MNXM1563767; vmhM:M01872), C25H39N5O29P5*3, charge 0, SMILES [*][C@@H]1O[C@H](COP(=O)(O)O[C@H]2[C@@H](O)[C@H]([*])O[C@@H]2COP(=O)(O)O[C@H]2[C@@H](O)[C@H]([*])O[C@@H]2COP(=O)(O)OP(=O)(O)OP(=O)(O)OC[C@H]2O[C@@H](N3C=NC4=C3N=C(N)NC4=O)[C@H](O)[C@@H]2O)[C@@H](O)[C@H]1O
- UDP-alpha-D-galactose (MNXM1104754; chebi:66914), C15H22N2O17P2, charge -2, SMILES O=C1C=CN([C@@H]2O[C@H](COP(=O)([O-])OP(=O)([O-])O[C@H]3O[C@H](CO)[C@H](O)[C@H](O)[C@H]3O)[C@@H](O)[C@H]2O)C(=O)N1
- (GalNAc)1 (GlcNAc)1 (Ser/Thr)1 (MNXM1563766; vmhM:M01871), C25H39N5O29P5*3, charge 0, SMILES [*][C@@H]1O[C@H](COP(=O)(O)O[C@H]2[C@@H](O)[C@H]([*])O[C@@H]2COP(=O)(O)O[C@H]2[C@@H](O)[C@H]([*])O[C@@H]2COP(=O)(O)OP(=O)(O)OP(=O)(O)OC[C@H]2O[C@@H](N3C=NC4=C3N=C(N)NC4=O)[C@H](O)[C@@H]2O)[C@@H](O)[C@H]1O

The same reaction in each source database:
- VMH HMR_7181: UDP-D-galactose(2-) + (GalNAc)1 (GlcNAc)1 (Ser/Thr)1 => UDP + (Gal)1 (GalNAc)1 (GlcNAc)1 (Ser/Thr)1
